hsa-miR-4676-5p
Homo sapiens, miRTarBase

Content: experimentally tested microRNA to target interactions; genes are those of the organism named

Weak evidence from HITS-CLIP, PMID 19536157 (7):
- XPNPEP3 (X-prolyl aminopeptidase 3)
- ATP2A2 (ATPase sarcoplasmic/endoplasmic reticulum Ca2+ transporting 2)
- SLC43A1 (solute carrier family 43 member 1)
- MED28 (mediator complex subunit 28)
- BBX (BBX high mobility group box domain containing)
- SMG1 (SMG1 nonsense mediated mRNA decay associated PI3K related kinase)
- CHCHD4 (coiled-coil-helix-coiled-coil-helix domain containing 4)

Weak evidence from HITS-CLIP, PMID 21572407 (2):
- LIX1L (limb and CNS expressed 1 like)
- SIRAL2 (SIR2 antiphage like 2)

Weak evidence from HITS-CLIP, PMID 22927820 (1):
MKLN1

Weak evidence from HITS-CLIP, PMID 23313552 (17):
CD300LG, DCAF16, DCTN3, DUSP2, FAM234B, IFNLR1, LSG1, MEAF6, MXD1, MYO10, OTUD5, PTCD2, QPCTL, RDH10, SMIM12, SMU1, ZNF516

Weak evidence from HITS-CLIP, PMID 23706177 (1):
- BLOC1S3 (biogenesis of lysosomal organelles complex 1 subunit 3)

Weak evidence from HITS-CLIP, PMID 23824327 (25):
ICA1L, KIR3DX1, SLC25A32, API5, XIAP, RAD51, BRMS1L, ABCB5, PRKX, USP1, UEVLD, UBN2, MSRB3, ZNF677, SLC71A1, ZNF556, CCS, C20orf144, MYOZ2, SNRNP48, KIF1C, CCDC69, DNAAF10, KREMEN1, TIMM29

Weak evidence from HITS-CLIP, PMID 27418678 (2):
ABHD5, ZNF584

Weak evidence from HITS-CLIP, PMID 28735896 (1):
GDF5-AS1

Weak evidence from PAR-CLIP, HITS-CLIP, PMID 21572407 (1):
SOWAHC

Weak evidence from PAR-CLIP, PMID 20371350 (6):
ALG14, CMTM4, GRWD1, NOLC1, ZNF680, ZRANB3

Weak evidence from PAR-CLIP, PMID 21572407 (4):
MAVS SZRD1 WIPI2 CLPP

Weak evidence from PAR-CLIP, PMID 22012620 (6):
- AKNA (AT-hook transcription factor)
- POLD3 (DNA polymerase delta 3, accessory subunit)
- PPP1R3B (protein phosphatase 1 regulatory subunit 3B)
- RBM23 (RNA binding motif protein 23)
- TTC22 (tetratricopeptide repeat domain 22)
- ZNF329 (zinc finger protein 329)

Weak evidence from PAR-CLIP, PMID 22100165 (2):
- SNRPD3 (small nuclear ribonucleoprotein D3 polypeptide)
- ZC3H12A (zinc finger CCCH-type containing 12A)

Weak evidence from PAR-CLIP, PMID 22291592 (2):
- KCNIP2 (potassium voltage-gated channel interacting protein 2)
- NCBP3 (nuclear cap binding subunit 3)

Weak evidence from PAR-CLIP, PMID 23446348 (13):
- CHST6 (carbohydrate sulfotransferase 6)
- CNKSR3 (CNKSR family member 3)
- CRCP (CGRP receptor component)
- DHX33 (DEAH-box helicase 33)
- DYNAP (dynactin associated protein)
- ITPRIPL2 (ITPRIP like 2)
- ORAI2 (ORAI calcium release-activated calcium modulator 2)
- PITX3 (paired like homeodomain 3)
- POLR2F (RNA polymerase II, I and III subunit F)
- SHROOM4 (shroom family member 4)
- SYNPO2L (synaptopodin 2 like)
- TRAF3IP2 (TRAF3 interacting protein 2)
- UBXN2A (UBX domain protein 2A)

Weak evidence from PAR-CLIP, PMID 23592263 (19):
KLF6 RBFOX2 DGKH CNNM4 MEF2D ATAD5 LSP1 COX15 ABHD14B SNAPIN CCNA2 VPS36 TSG101 GRK2 ZNF212 PTPRF MRPS23 SHOC2 BCL2L1

Weak evidence from PAR-CLIP, PMID 23708386 (1):
SIK2

Weak evidence from PAR-CLIP, PMID 24398324 (2):
BTG2, PLCG2

Weak evidence from PAR-CLIP, PMID 26701625 (8):
CCDC9B, DBN1, HDAC7, JADE2, REPIN1, SNX11, VASP, ZNF471

Weak evidence from PAR-CLIP, PMID 27292025 (10):
- FAT3 (FAT atypical cadherin 3)
- GRK4 (G protein-coupled receptor kinase 4)
- MED29 (mediator complex subunit 29)
- NEURL1 (neuralized E3 ubiquitin protein ligase 1)
- PGAP1 (post-GPI attachment to proteins inositol deacylase 1)
- RACK1 (receptor for activated C kinase 1)
- SRRD (SRR1 domain containing)
- SURF4 (surfeit 4)
- WDR76 (WD repeat domain 76)
- ZNF347 (zinc finger protein 347)
